Apigenin potentiates TRAIL therapy of non-small cell lung cancer via upregulating DR4/DR5 expression in a p53-dependent manner
Apigenin potentiates TRAIL therapy of non-small cell lung cancer via upregulating DR4/DR5 expression in a p53-dependent manner. Minghui Chen, et al. Sci Rep. 2016;6:35468. PMC5067669, F9

APG treatment induces c-Jun N-terminal kinase (JNK) and subsequent c-Jun and p53 activation in NSCLC cells. The activation of p53 thus contributes to the upregulation of DR4 and DR5 levels. When NSCLC cells are treated with the combination of APG and TRAIL, TRAIL stimulates overexpressed DR4 and DR5, inducing the activation of caspase-8, which degrades Bid to t-Bid. Additionally, p53 accumulation accounts for the decrease in Bcl-2 level and also upregulates Bax level, contributing to Bax oligomerization. Furthermore, APG and TRAIL combined treatment inhibits AKT phosphorylation via the PI3K inhibition, which contributes to IκBα phosphorylation inhibition and degradation, suppresses the nuclear translocation of p65, and, in turn, decreases the expression of NF-κB target genes, such as c-FLIP, Bcl-2 and Bcl-xl. Thus, the increase in the Bax:Bcl-2 ratio induces the depolarization of the mitochondrial membrane with the release of cytochrome c and the consequent activation of caspase-9 and caspase-3, resulting in apoptosis of NSCLC cells. Moreover, the combination of APG and TRAIL also suppresses the activation of ERK pathway. All of the above finally sensitize NSCLC cells to TRAIL-induced apoptosis.

Candidate Homo sapiens genes, from OCR of the figure and alias matching: MAPK8, TP53, TNFSF10, AKT1, MAPK1, MAPK3, AKT3, MAPK9, MAPK10, NFKB1, TNFRSF10B, TNFRSF10A, AKT2
